Effect of the Monothiol Glutaredoxin GrxD on 2,4-Diacetylphloroglucinol Biosynthesis and Biocontrol Activity of Pseudomonas fluorescens 2P24
Effect of the Monothiol Glutaredoxin GrxD on 2,4-Diacetylphloroglucinol Biosynthesis and Biocontrol Activity of Pseudomonas fluorescens 2P24. Qiuling Dong, et al. Front Microbiol. 2022;13:920793. PMC9304865, F9

Model of GrxD affects the production of 2,4-DAPG in Pseudomonas fluorescens 3P24. The production of 2,4-diacetylphloroglucinol (2,4-DAPG) was previously reported to be regulated by the Gac/Rsm signaling pathway and the transcriptional factor PhlF. In this study, the levels of RsmA/E and PhlF proteins were modulated by GrxD. In addition, GrxD could interact directly with an unknown transcriptional regulator, which may influence the expression of rsmA/E and phlF.
